Text mining of the figure suggests these Homo sapiens genes: SDHB, PLCB3, PLCB4, PLCG1, PLCB1, PLCE1, PLCD4, PLCD3, PLCB2, PLCD1, PLCG2, PLCZ1, SUCNR1, NFKB1, NFKB2, REL, RELA, RELB, IL1B

Caption: BHGZ reducing the accumulation of succinate by increasing the activity of SDH and inhibiting the expression of SUCNR1 to downregulate IL-1β and finally improving synovial pathology.
Paper: Baihu Jia Guizhi Decoction Improves Rheumatoid Arthritis Inflammation by Regulating Succinate/SUCNR1 Metabolic Signaling Pathway. Huan Chen, et al. Evid Based Complement Alternat Med. 2019;2019:3258572. PMC6948314, Figure 8
Pathway figure: BHGZ reducing the accumulation of succinate by increasing the activity of SDH and inhibiting the expression of SUCNR1 to downregulate IL-1B and finally improving synovial pathology
